GMP biosynthesis in Coxiella burnetii (strain Dugway 5J108-111)

Class: Purine metabolism

Sub-pathway: GMP from XMP (L-Gln route)
Step 1 of 1: GMP synthase [glutamine-hydrolyzing], gene guaA (CBUD_1430), UniProt A9KGD5, EC 6.3.5.2
  XMP + L-glutamine + ATP + H2O = GMP + L-glutamate + AMP + diphosphate + 2 H(+) [RHEA:11680]
  Evidence for the pathway: by sequence model
